Biosynthetic pathways for the major types of BIAs, including the associated enzymes
Advances in the biosynthesis of naturally occurring benzylisoquinoline alkaloids. Wanli Zhao, et al. Front Plant Sci. 2025;16(NA). PMC11821938, F2

Biosynthetic pathways for the major types of BIAs, including the associated enzymes. The powder blue box represents the shared upstream biosynthetic pathway and key branch points for the synthesis of BIAs. The flesh-colored box represents the tetrahydroprotoberberine and protoberberine types; the green apple-colored box represents the morphinan type; the Maldivian green box represents the aporphine type. Norcoclaurine synthase (NCS); norcoclaurine 6-O-methyltransferase (6OMT); Coclaurine N-methyltransferase (CNMT); N-methylcoclaurine 3’-hydroxylase (NMCH); 4’-O-methyltransferase (4’OMT); Berberine bridge enzyme (BBE); (S)-scoulerine 9-O-methyltransferase (SOMT); Canadine synthase (CAS); (S)-tetrahydroprotoberberine oxidase (STOX); Salutaridine synthase (SalSyn); Reticuline N-methyltransferase (RNMT); Reticuline epimerase (REPI)

Text mining of the figure suggests these Homo sapiens genes: ADHFE1, RNMT, CSE1L, CTNND1, BCAR1, TMX2-CTNND1
